MNXR204718: reaction in the MetaNetX namespace

Reaction: decanoate + acyl carrier protein = Decanoyl-ACP (n-C10:0ACP) + H2O
Not balanced or not checked.
Compounds:
- decanoate (MNXM1043; chebi:27689), C10H19O2, charge -1, SMILES CCCCCCCCCC(=O)[O-]
- acyl carrier protein (MNXM1563620; vmhM:ACP), H4S*, charge 0, SMILES [H]S[*]([H])([H])[H]
- Decanoyl-ACP (n-C10:0ACP) (MNXM1563944; vmhM:dcaACP), C21H39N2O8PS*, charge -1, SMILES [*]OP(=O)([O-])OCC(C)(C)C(O)C(=O)NCCC(=O)NCCSC(=O)CCCCCCCCC
- H2O (WATER; mnx:WATER), H2O, charge 0, SMILES [H]O[H]

The same reaction in each source database:
- VMH FAACPH: Water + Decanoyl-ACP (n-C10:0ACP) => h + acyl carrier protein + caprate
